Organism: Methylococcus capsulatus (strain ATCC 33009 / NCIMB 11132 / Bath)

Sub-pathway: (R)-lactate from methylglyoxal
Step 2 of 2: Hydroxyacylglutathione hydrolase, gene gloB (MCA0343), UniProt Q60BX0, EC 3.1.2.6
  an S-(2-hydroxyacyl)glutathione + H2O = a 2-hydroxy carboxylate + glutathione + H(+) [RHEA:21864]
  Cofactors: Zn(2+)
  Evidence for the pathway: by sequence model

Pathway: methylglyoxal degradation (secondary metabolite metabolism) in Methylococcus capsulatus (strain ATCC 33009 / NCIMB 11132 / Bath).
